MNXR158187: Metabolism (Formation/Degradation) of HisAsp

Reaction: L-histidine (MNXM1107769) + L-aspartate (MNXM1364497) = Histidyl-Aspartate (MNXM744736) + H2O (WATER)
Mass and charge balanced.
Compounds:
- L-histidine (MNXM1107769; chebi:57595), C6H9N3O2, charge 0, SMILES [NH3+][C@@H](CC1=CNC=N1)C(=O)[O-]
- L-aspartate (MNXM1364497; chebi:29991), C4H6NO4, charge -1, SMILES [NH3+][C@@H](CC(=O)[O-])C(=O)[O-]
- Histidyl-Aspartate (MNXM744736; biggM:hisasp), C10H13N4O5, charge -1, SMILES N[C@H](CC1=CNC=N1)C(=O)N[C@@H](CC(=O)[O-])C(=O)O
- H2O (WATER; mnx:WATER), H2O, charge 0, SMILES [H]O[H]

The same reaction in each source database:
- BiGG HISASPr (Metabolism (Formation/Degradation) of HisAsp): L-Aspartate + L-Histidine = H2O H2O + Histidyl-Aspartate
- VMH HISASPr: Water + Histidyl-Aspartate => L-aspartate + L-histidine
